Curated chemical-gene interactions, Comparative Toxicogenomics Database
Organism: Bos taurus

The compound results in decreased activity of protein:
- LPO (PMID 31729792)

Compound: Butylated Hydroxytoluene (MeSH D002084)
